Automatic matches of the figure's words to Homo sapiens gene names (unchecked): MTOR, PDK1, PTEN

Caption: Interaction between MiRNAs and PI3K/AKT/mTOR Signaling Pathway in PCa: Activated PI3K converts PIP2 into PIP3, which is negatively regulated by PTEN through dephosphorylation. Activated Akt regulates downstream proteins, including mTOR, Bcl-2 family members, and glycogen synthase kinase 3, thereby promoting various cellular processes
Paper: Regulatory roles of microRNAs in signaling pathways and their biomarker potential in prostate cancer. Hossein Kalarestaghi, et al. Cancer Cell Int. 2026;26(NA). PMC13059467, F4
Pathway figure: Interaction between MiRNAs and PI3K/AKT/mTOR Signaling Pathway in PCa: Activated PI3K converts PIP2 into PIP3, which is negatively regulated by PTEN through dephosphorylation
